The Putative Ion Channel-Receptor (PICR) Family (TC 1.A.152)

Transporter Classification Database family. Class 1: Channels/Pores; subclass 1.A: α-Type Channels.

The Putative Ion Channel-Receptor (PICR) Family These proteins are large and have about 7 TMSs in a 2 + 2 + 2 + 1 TMS arrangement. They may be members of the Odoran Receptor Channel Superfamily.